MNXR166752: reaction in the MetaNetX namespace

Reaction: L-sepiapterin + H2O = H(+) + 6-carboxy-5,6,7,8-tetrahydropterin + acetaldehyde
Mass and charge balanced.
Compounds:
- L-sepiapterin (MNXM1002; chebi:194527), C9H11N5O3, charge 0, SMILES C[C@H](O)C(=O)C1=NC2=C(N=C(N)NC2=O)NC1
- H2O (WATER; mnx:WATER), H2O, charge 0, SMILES [H]O[H]
- H(+) (MNXM1; mnx:PROTON), H, charge 1, SMILES [H+]
- 6-carboxy-5,6,7,8-tetrahydropterin (MNXM3194; chebi:61032), C7H8N5O3, charge -1, SMILES NC1=NC2=C(NC(C(=O)[O-])CN2)C(=O)N1
- acetaldehyde (MNXM75; chebi:15343), C2H4O, charge 0, SMILES CC=O

The same reaction in each source database:
- Rhea 32147: L-sepiapterin + H2O = 6-carboxy-5,6,7,8-tetrahydropterin + acetaldehyde + H(+)
